Reaction: Beta-1,3/1,4-glucan (Barley, n=6, Glc beta1->3,4 Glc) [side 1] = Beta-1,3/1,4-glucan (Barley, n=6, Glc beta1->3,4 Glc) [side 2]
Mass and charge balanced. Transport between compartments.
Compounds:
- Beta-1,3/1,4-glucan (Barley, n=6, Glc beta1->3,4 Glc) (MNXM146530; biggM:glucan6)

The same reaction in each source database:
- BiGG: Beta-1,3/1,4-glucan (Barley, n=6, Glc beta1->3,4 Glc) [model boundary] = Beta-1,3/1,4-glucan (Barley, n=6, Glc beta1->3,4 Glc) [extracellular]

Names: Beta-1,3/1,4-glucan (Barley, n=6, Glc beta1->3,4 Glc) exchange

Source identifiers: BiGG EX_glucan6_e
MetaNetX MNXR142985
